Reaction: H(+) + gliclazide + O2 + NADPH = NADP(+) + 4-beta-OH-gliclazide + H2O
Mass and charge balanced.
Compounds:
- H(+) (MNXM1; mnx:PROTON), H, charge 1, SMILES [H+]
- gliclazide (MNXM55072; chebi:31654), C15H21N3O3S, charge 0, SMILES CC1=CC=C(S(=O)(=O)NC(=O)NN2CC3CCCC3C2)C=C1
- O2 (MNXM735438; chebi:15379), O2, charge 0, SMILES O=O
- NADPH (MNXM738702; chebi:57783), C21H26N7O17P3, charge -4, SMILES NC(=O)C1=CN([C@@H]2O[C@H](COP(=O)([O-])OP(=O)([O-])OC[C@H]3O[C@@H](N4C=NC5=C4N=CN=C5N)[C@H](OP(=O)([O-])[O-])[C@@H]3O)[C@@H](O)[C@H]2O)C=CC1
- NADP(+) (MNXM5; chebi:58349), C21H25N7O17P3, charge -3, SMILES NC(=O)C1=CC=C[N+]([C@@H]2O[C@H](COP(=O)([O-])OP(=O)([O-])OC[C@H]3O[C@@H](N4C=NC5=C4N=CN=C5N)[C@H](OP(=O)([O-])[O-])[C@@H]3O)[C@@H](O)[C@H]2O)=C1
- 4-beta-OH-gliclazide (MNXM744447; biggM:4bhglz), C15H21N3O4S, charge 0, SMILES CC1=CC=C(S(=O)(=O)NC(=O)NN2CC3CCCC3C2O)C=C1
- H2O (WATER; mnx:WATER), H2O, charge 0, SMILES [H]O[H]

The same reaction in each source database:
- BiGG: H2O H2O + Nicotinamide adenine dinucleotide phosphate + 4-beta-OH-gliclazide = H+ + Nicotinamide adenine dinucleotide phosphate - reduced + O2 O2 + Gliclazide
- VMH: O2 + h + Nicotinamide adenine dinucleotide phosphate - reduced + Gliclazide => Water + Nicotinamide adenine dinucleotide phosphate + 4-beta-OH-gliclazide

Names: Oxidation of gliclazide to 4-beta-OH-gliclazide in hepatocytes

Source identifiers: BiGG 4BHGLZhr, VMH 4BHGLZhr
MetaNetX MNXR154003
